Fatty acid synthase. Malonyl/Acetyl Transferase domain (Fatty acid synthase, FASN, UniProt P49327)

Organism: Homo sapiens
EC: 2.3.1.85; 2.3.1.38; 2.3.1.39; 2.3.1.41; 1.1.1.100; 4.2.1.59; 1.3.1.39; 3.1.2.14

Function:
Fatty acid synthetase catalyzes the formation of long-chain fatty acids from acetyl-CoA, malonyl-CoA and NADPH. This multifunctional protein has 7 catalytic activities and an acyl carrier protein.

Reactions catalysed:
Acetyl-CoA + Malonic acid => Malonyl-CoA + Acetic acid
Acetyl-CoA => Acetic acid + Coenzyme A
Malonyl-CoA => Malonic acid + Coenzyme A